Reaction: adenosine 3',5'-bisphosphate (MNXM1103458) + H(+) (MNXM1) + Heparan-sulfate-3-N-disulfate (MNXM740927) = 3'-phosphoadenylyl sulfate (MNXM1104555) + Heparan-sulfate-D-GlcNS (MNXM526217)
Mass and charge balanced.
Compounds:
- adenosine 3',5'-bisphosphate (MNXM1103458; chebi:58343), C10H11N5O10P2, charge -4, SMILES NC1=NC=NC2=C1N=CN2[C@@H]1O[C@H](COP(=O)([O-])[O-])[C@@H](OP(=O)([O-])[O-])[C@H]1O
- H(+) (MNXM1; mnx:PROTON), H, charge 1, SMILES [H+]
- Heparan-sulfate-3-N-disulfate (MNXM740927; seedM:cpd27237), C62H87NO67S4*3, charge -7, SMILES [*][NH2+][C@@H](CO[C@@H]1OC[C@@H](O[C@@H]2O[C@H](CO)[C@H](O)[C@H](O[C@@H]3O[C@H](CO)[C@H](O)[C@H](O[C@@H]4O[C@H](C(=O)[O-])[C@@H](O[C@H]5O[C@H](CO)[C@@H](O[C@H]6O[C@@H](C(=O)[O-])[C@@H](O[C@H]7O[C@H](CO)[C@@H](O[C@H]8O[C@H](C(=O)[O-])[C@@H](O[C@H]9O[C@H](CO)[C@@H](O[C@H]%10O[C@@H](C(=O)[O-])[C@@H](O[*])[C@H](O)[C@H]%10O)[C@H](OS(=O)(=O)[O-])[C@H]9OS(=O)(=O)[O-])[C@H](O)[C@H]8O)[C@H](O)[C@H]7OS(=O)(=O)[O-])[C@H](O)[C@H]6O)[C@H](O)[C@H]5OS(=O)(=O)[O-])[C@H](O)[C@H]4O)[C@H]3O)[C@H]2O)[C@H](O)[C@H]1O)C([*])=O
- 3'-phosphoadenylyl sulfate (MNXM1104555; chebi:58339), C10H11N5O13P2S, charge -4, SMILES NC1=NC=NC2=C1N=CN2[C@@H]1O[C@H](COP(=O)([O-])OS(=O)(=O)[O-])[C@@H](OP(=O)([O-])[O-])[C@H]1O
- Heparan-sulfate-D-GlcNS (MNXM526217; seedM:cpd27238), C62H88NO64S3*3, charge -6, SMILES [*][NH2+][C@@H](CO[C@@H]1OC[C@@H](O[C@@H]2O[C@H](CO)[C@H](O)[C@H](O[C@@H]3O[C@H](CO)[C@H](O)[C@H](O[C@@H]4O[C@H](C(=O)[O-])[C@@H](O[C@H]5O[C@H](CO)[C@@H](O[C@H]6O[C@@H](C(=O)[O-])[C@@H](O[C@H]7O[C@H](CO)[C@@H](O[C@H]8O[C@H](C(=O)[O-])[C@@H](O[C@H]9O[C@H](CO)[C@@H](O[C@H]%10O[C@@H](C(=O)[O-])[C@@H](O[*])[C@H](O)[C@H]%10O)[C@H](O)[C@H]9OS(=O)(=O)[O-])[C@H](O)[C@H]8O)[C@H](O)[C@H]7OS(=O)(=O)[O-])[C@H](O)[C@H]6O)[C@H](O)[C@H]5OS(=O)(=O)[O-])[C@H](O)[C@H]4O)[C@H]3O)[C@H]2O)[C@H](O)[C@H]1O)C([*])=O

The same reaction in each source database:
- ModelSEED: 3-phosphoadenylylsulfate + Heparan-sulfate-D-GlcNS = Adenosine 3-5-bisphosphate + H+ + Heparan-sulfate-3-N-disulfate

Names: heparan sulfate D-glucosaminyl 3-O-sulfotransferase; 2.8.2.29-RXN.c; 3'-phosphoadenylyl-sulfate:[heparan sulfate]-glucosamine 3-sulfotransferase; 3'-phosphoadenylyl-sulfate:heparin-glucosamine 3-O-sulfotransferase; [heparan sulfate]-glucosamine 3-sulfotransferase 1; [heparan sulfate]-glucosamine 3-sulfotransferase 2; glucosaminyl 3-O-sulfotransferase; heparin-glucosamine 3-O-sulfotransferase; isoform/isozyme 1 (3-OST-1, HS3ST1); isoform/isozyme 2 (3-OST-2, HS3ST2); 2.8.2.23-RXN.g
EC numbers: 2.8.2.23 ([heparan sulfate]-glucosamine 3-sulfotransferase 1); 2.8.2.29 ([heparan sulfate]-glucosamine 3-sulfotransferase 2)
Source identifiers: ModelSEED rxn17734, ModelSEED rxn17735
MetaNetX MNXR174223
